Pathway: lipoprotein biosynthesis (diacylglyceryl transfer)
Organism: Prochlorococcus marinus (strain MIT 9301)

Class: Protein modification

Member: Phosphatidylglycerol--prolipoprotein diacylglyceryl transferase, gene lgt (P9301_04851), UniProt A3PBI3, EC 2.5.1.145
  L-cysteinyl-[prolipoprotein] + a 1,2-diacyl-sn-glycero-3-phospho-(1'-sn-glycerol) = an S-1,2-diacyl-sn-glyceryl-L-cysteinyl-[prolipoprotein] + sn-glycerol 1-phosphate + H(+) [RHEA:56712]
  Location: Cell inner membrane; Multi-pass membrane protein
  Evidence for the pathway: by sequence model
